Relations of Homo sapiens AHNAK in PhosphoSitePlus, through Pathway Commons

AHNAK has its phosphorylation controlled by AURKB [PMID 20736484, 21406692, 22267324, 22424773, 22617229, 23186163 and 6 more]; CDK1 [PMID 16964243, 18212344, 18234856, 18452278, 18578522, 18669648 and 43 more].